Caption: Nematode stylet penetration into the plant cell results in production of extracellular adenosine-5’- triphosphate (eATP) which signals for calcium (Ca2+) influx. Such a signalling response will trigger the stress and disease resistance pathway leading to incompatibility. Both pathways were obtained from plant and hormone signal transduction KEGG pathways (http://www.genome.jp/kegg-bin/show_pathway?ath04075). Note that the pathway leading to cell senescent was abridged for the purpose of simplicity. Proteins involved in stress response and disease resistance pathways obtained in our study are mapped here. Mitogen-activated protein kinase (MAPK); Nonexpresser of PR genes 1 (NPR1); Pathogenesis-related protein 1 (PR-1).
Paper: Elucidation of the compatible interaction between banana and Meloidogyne incognita via high-throughput proteome profiling. Aisyafaznim Al-Idrus, et al. PLoS One. 2017;12(6):e0178438. PMC5456091, F8
Pathway figure: Elucidation of the compatible interaction between banana and Meloidogyne incognita via high-throughput proteome profiling
